# SLC2A3
Type: protein
Organism: Homo sapiens
Identifier: P11169
Protein name: Solute carrier family 2, facilitated glucose transporter member 3

Targets:
- SLC2A3 up-regulates the quantity of glucose (chemical) by relocalization. PMID 23506862
- SLC2A3 up-regulates the quantity of α-D-glucose (small molecule) by relocalization. PMID 23506862